Chorismate biosynthesis in Methanocaldococcus jannaschii (strain ATCC 43067 / DSM 2661 / JAL-1 / JCM 10045 / NBRC 100440) (Methanococcus jannaschii)

Class: Metabolic intermediate biosynthesis

Member: 3-phosphoshikimate 1-carboxyvinyltransferase, gene aroA (MJ0502), UniProt Q57925, EC 2.5.1.19
  3-phosphoshikimate + phosphoenolpyruvate => 5-O-(1-carboxyvinyl)-3-phosphoshikimate + phosphate [RHEA:21256]
  Location: Cytoplasm
  Evidence for the pathway: by sequence model

Sub-pathway: chorismate from D-erythrose 4-phosphate and phosphoenolpyruvate
Step 3 of 7: 3-dehydroquinate dehydratase, gene aroD (MJ1454), UniProt Q58849, EC 4.2.1.10
  3-dehydroquinate = 3-dehydroshikimate + H2O [RHEA:21096]
  Evidence for the pathway: by sequence model
Step 4 of 7: Shikimate dehydrogenase (NADP(+)), gene aroE (MJ1084), UniProt Q58484, EC 1.1.1.25
  shikimate + NADP(+) = 3-dehydroshikimate + NADPH + H(+) [RHEA:17737]
  Function: Involved in the biosynthesis of the chorismate, which leads to the biosynthesis of aromatic amino acids. Catalyzes the reversible NADPH linked reduction of 3-dehydroshikimate (DHSA) to yield shikimate (SA).
  Evidence for the pathway: by sequence model
Step 5 of 7: Shikimate kinase, gene aroK (MJ1440), UniProt Q58835, EC 2.7.1.71
  shikimate + ATP = 3-phosphoshikimate + ADP + H(+) [RHEA:13121] PMID:11114929
  Location: Cytoplasm
  Evidence for the pathway: experimental (PMID:11114929)
Step 7 of 7: Chorismate synthase, gene aroC (MJ1175), UniProt Q58575, EC 4.2.3.5
  5-O-(1-carboxyvinyl)-3-phosphoshikimate = chorismate + phosphate [RHEA:21020]
  Cofactors: FMNH2
  Function: Catalyzes the anti-1,4-elimination of the C-3 phosphate and the C-6 proR hydrogen from 5-enolpyruvylshikimate-3-phosphate (EPSP) to yield chorismate, which is the branch point compound that serves as the starting substrate for the three terminal pathways of aromatic amino acid biosynthesis. This reaction introduces a second double bond into the aromatic ring system.
  Evidence for the pathway: by sequence model
